Compound: Glandicoline B
KEGG compound C22167

[Properties]
Formula: C22H21N5O4
Exact mass: 419.1594
Mol weight: 419.43

[Reactions]
Glandicoline A + [Reduced NADPH---hemoprotein reductase] + Oxygen <=> Glandicoline B + [Oxidized NADPH---hemoprotein reductase] + H2O (R12442, EC 1.14.14.-)
Glandicoline B + S-Adenosyl-L-methionine <=> Meleagrin + S-Adenosyl-L-homocysteine (R12443, EC 2.1.1.-)
Roquefortine L + [Reduced NADPH---hemoprotein reductase] + Oxygen <=> Glandicoline B + [Oxidized NADPH---hemoprotein reductase] + H2O (R12446, EC 1.14.14.-)

[Pathways]
Staurosporine biosynthesis (map00404)
Biosynthesis of secondary metabolites (map01110)

[Cross-references]
PubChem: 405226358
